Fibrinolysin (human) (INN)
KEGG drug D07422
Also called: Fibrinolysin, human; Fibrogammin (TN)

[Efficacy]
- Anticoagulant, Thrombolytic

[Class]
- Blood modifier agent
- DG01950  Antithrombotic agent
- DG01707  Fibrinolytic

[Classification]
- Anatomical Therapeutic Chemical (ATC) classification > B BLOOD AND BLOOD FORMING ORGANS > B01 ANTITHROMBOTIC AGENTS > B01A ANTITHROMBOTIC AGENTS > B01AD Enzymes > B01AD05 Fibrinolysin
- Drug groups > Blood modifier agent > DG01950  Antithrombotic agent > DG01707  Fibrinolytic

[Comment]
- Component of Elase (TN), Elase-Chloromycetin (TN)
- ATC code: B01AD05

[Cross-references]
- CAS: 9004-09-5
- PubChem: 51091756
